Left side:
- cob(II)yrinate c monoamide [cob(II)yrinate c monoamide(5−)]: CHEBI:70793; formula C45H54CoN5O13, charge -5; SMILES CC1=C2N3[C@H]([C@H](CC(=O)[O-])[C@@]2(C)CCC(=O)[O-])[C@]2(C)[N+]4=C(C(C)=C5[N+]6=C(C=C7[N+](=C1[C@@H](CCC(=O)[O-])C7(C)C)[Co-2]364)[C@@H](CCC(=O)[O-])[C@]5(C)CC(N)=O)[C@@H](CCC(=O)[O-])[C@]2(C)CC(=O)[O-]
- L-glutamine [L-glutamine zwitterion]: CHEBI:58359; formula C5H10N2O3, charge 0; SMILES NC(=O)CC[C@H]([NH3+])C(=O)[O-]
- ATP [ATP(4−)]: CHEBI:30616; formula C10H12N5O13P3, charge -4; SMILES Nc1ncnc2c1ncn2[C@@H]1O[C@H](COP(=O)([O-])OP(=O)([O-])OP(=O)([O-])[O-])[C@@H](O)[C@H]1O
- H2O [water]: CHEBI:15377; formula H2O, charge 0; SMILES O
Right side:
- cob(II)yrinate a,c diamide [cob(II)yrinic acid a,c diamide(4−)]: CHEBI:58537; formula C45H56CoN6O12, charge -4; SMILES CC1=C2N3[C@H]([C@H](CC(=O)[O-])[C@@]2(C)CCC(=O)[O-])[C@]2(C)[N+]4=C(C(C)=C5[N+]6=C(C=C7[N+](=C1[C@@H](CCC(=O)[O-])C7(C)C)[Co-2]364)[C@@H](CCC(=O)[O-])[C@]5(C)CC(N)=O)[C@@H](CCC(=O)[O-])[C@]2(C)CC(N)=O
- L-glutamate [L-glutamate(1−)]: CHEBI:29985; formula C5H8NO4, charge -1; SMILES [NH3+][C@@H](CCC(=O)[O-])C(=O)[O-]
- ADP [ADP(3−)]: CHEBI:456216; formula C10H12N5O10P2, charge -3; SMILES Nc1ncnc2c1ncn2[C@@H]1O[C@H](COP(=O)([O-])OP(=O)([O-])[O-])[C@@H](O)[C@H]1O
- phosphate [hydrogenphosphate]: CHEBI:43474; formula HO4P, charge -2; SMILES O=P([O-])([O-])O
- H(+) [hydron]: CHEBI:15378; formula H, charge 1; SMILES [H+]
Reaction SMILES (left to right): [H][C@@]12[C@H](CC(=O)[O-])[C@@](C)(CCC(=O)[O-])/C3=C(\C)C4=[N+]5/C(=C\C6=[N+]7/C(=C(C)\C8=[N+](\[C@]1(C)[C@@](C)(CC(=O)[O-])[C@@H]8CCC(=O)[O-])[Co-2]57N32)[C@@](C)(CC(N)=O)[C@@H]6CCC(=O)[O-])C(C)(C)[C@@H]4CCC(=O)[O-].NC(=O)CC[C@H]([NH3+])C(=O)[O-].NC1=NC=NC2=C1N=CN2[C@@H]1O[C@H](COP(=O)([O-])OP(=O)([O-])OP(=O)([O-])[O-])[C@@H](O)[C@H]1O.[H]O[H]>>C/C1=C2/N3[C@H]([C@H](CC(=O)[O-])[C@@]2(C)CCC(=O)[O-])[C@]2(C)/[N+]4=C(C(/C)=C5\[N+]6=C(/C=C7\[N+](=C1[C@@H](CCC(=O)[O-])C7(C)C)[Co-2]364)[C@@H](CCC(=O)[O-])[C@]5(C)CC(N)=O)\[C@@H](CCC(=O)[O-])[C@]2(C)CC(N)=O.[NH3+][C@@H](CCC(=O)[O-])C(=O)[O-].NC1=NC=NC2=C1N=CN2[C@@H]1O[C@H](COP(=O)([O-])OP(=O)([O-])[O-])[C@@H](O)[C@H]1O.O=P([O-])([O-])O.[H+]
Status: approved, chemically balanced.

Literature: PMID:15311923

These participants make up RHEA:34551: cob(II)yrinate c monoamide + L-glutamine + ATP + H2O = cob(II)yrinate a,c diamide + L-glutamate + ADP + phosphate + H(+)
Cross-references: MetaCyc RXN-14257; KEGG R09599
Comment: RHEA:34551 part of RHEA:26289
